Organism: Homo sapiens
Source: PhosphoSitePlus regulatory sites

Modified sites with a known effect (8):
- S197 phosphorylation: SFGLSAMsPTKAAVD | function: protein degradation | process: cell cycle regulation; transcription, altered; cell growth, altered | PMID 18246121
- K242 sumoylation: HPGVAEVkTEMMQVD | function: protein stabilization; molecular association, regulation; ubiquitination; intracellular localization | process: cell cycle regulation; cell growth, inhibited; apoptosis, inhibited; transcription, inhibited | other binding: DNA (induced) | note: nuclear localization, inhibits ubiquitination; nuclear localization | PMID 14527952; 17498654; 18348865; 18396468
- T282 phosphorylation: RGKEGPGtPTRSSVI | function: protein degradation | process: cell cycle regulation; transcription, altered; cell growth, altered | PMID 18246121
- K387 sumoylation: IQRELFSkLGELAVG | process: cell growth, inhibited; transcription, inhibited | PMID 17498654
- K396 sumoylation: GELAVGMkSESRTIG | process: cell growth, inhibited; transcription, inhibited | PMID 17498654
- K647 acetylation: PSLSSMQkHMKGHKP | function: molecular association, regulation; acetylation; intracellular localization | process: chromatin organization, altered; transcription, inhibited | other binding: DNA (induced) | note: induces histone acetylation and DNA hypermethylation | PMID 26405459
- K650 acetylation: SSMQKHMkGHKPEEI | function: molecular association, regulation; acetylation; intracellular localization | process: chromatin organization, altered; transcription, inhibited | other binding: DNA (induced) | note: induces histone acetylation and DNA hypermethylation | PMID 26405459
- K653 acetylation: QKHMKGHkPEEIPPD | function: molecular association, regulation; acetylation; intracellular localization | process: chromatin organization, altered; transcription, inhibited | other binding: DNA (induced) | note: induces histone acetylation and DNA hypermethylation | PMID 26405459

Protein: ZBTB16 (zinc finger and BTB domain containing 16)
Protein type: C2H2-type zinc finger protein; DNA-binding; Oncoprotein; Transcription, coactivator/corepressor
UniProt: Q05516
